YNCL0009C (SGD:S000006699)
GO-CAM causal activity model. Organism: Saccharomyces cerevisiae S288C.

Annotated activities:
- YNCL0009C acts in translational elongation [curator inference: PMID 9023104]
- YNCL0009C has triplet codon-amino acid adaptor activity [match to sequence model: PMID 9023104]
Other statements:
- YNCL0009C (located in cytosol) [direct assay: PMID 15706032]
- YNCL0009C (located in mitochondrion) [direct assay: PMID 15706032]